# rad8

Organism: Schizosaccharomyces pombe
Source: Gene Ontology annotations (PomBase)

Targets (1):
- pcn1 (SPBC16D10.09), DNA polymerase delta processivity factor: target of ubiquitin protein ligase activity, mutant phenotype, during or as part of mitotic S phase, PMID 27151298

Regulator gene: SPAC13G6.01c, ATP-dependent chromatin remodeller/ubiquitin-protein ligase E3 Rad8
